# rhamnulokinase
EC 2.7.1.5
Class: Transferases > Transferring phosphorus-containing groups > Phosphotransferases with an alcohol group as acceptor
Systematic name: ATP:L-rhamnulose 1-phosphotransferase
Also called: RhuK; rhamnulokinase (phosphorylating); L-rhamnulokinase; L-rhamnulose kinase; rhamnulose kinase

Reaction
- ATP + L-rhamnulose = ADP + L-rhamnulose 1-phosphate

Reactions in KEGG
- ATP + L-Xylulose <=> ADP + L-Xylulose 1-phosphate (R01902)
- ATP + L-Rhamnulose <=> ADP + L-Rhamnulose 1-phosphate (R03014)

Substrates
- ATP; L-rhamnulose

Products
- ADP; L-rhamnulose 1-phosphate

Pathways
- Pentose and glucuronate interconversions (map00040)
- Fructose and mannose metabolism (map00051)
- Metabolic pathways (map01100)
- Microbial metabolism in diverse environments (map01120)

Orthologs
- rhamnulokinase (rhaB, K00848): E. coli rhaB

History
- EC 2.7.1.5 created 1961

References
- WILSON DM and AJL S. Metabolism of L-rhamnose by Escherichia coli.  II.  The phosphorylation of L-rhamnulose. J Bacteriol 73:415-20 (1957) PMID:13416205
